EC 4.2.99.18: DNA-(apurinic or apyrimidinic site) lyase (BRENDA) (part 6 of 21)
Reaction: the C-O-P bond 3' to the apurinic or apyrimidinic site in DNA is broken by a beta-elimination reaction, leaving a 3'-terminal unsaturated sugar and a product with a terminal 5'-phosphate

Substrates and products (continued):
- DNA -> fragments of DNA (endonuclease III: excision of a number of thymine- and cytosine-derived lesions from DNA, no purine-derived lesions excised by endonuclease III); Escherichia coli [Dizdaroglu 1993]
- DNA -> fragments of DNA (endonucleolytic activity against apurinic and apyrimidinic sites and a dose-dependent response to DNA that has been X-irradiated, UV-irradiated or treated with OsO4); Escherichia coli [Katcher 1983]
- DNA -> fragments of DNA (endonucleolytic cleavage near apurinic or apyrimidinic sites to products with 5'-phosphates, e.g. UV-irradiated poly(dA)*poly(dT)); Escherichia coli, Tequatrovirus T4 [Nakabeppu 1981]
- DNA -> fragments of DNA (enzyme generates only single-strand breaks when the base damage is set one and three base-pairs apart, and only slowly introduces double-strand breaks in substrates where base damage is set five or seven base-pairs apart. Treatment of an abasic site-containing DNA readily yields double-strand breaks.); Escherichia coli [Chaudhry 1995]
- DNA -> fragments of DNA (enzyme has a 3' to 5' exonuclease activity and shows additional functional similarities to DNA repair enzymes); Streptococcus mutans, Streptococcus mutans UA159 [Hahn 1999]
- DNA -> fragments of DNA (enzyme recognizes apurinic and apyrimidinic sites induced by acid and gamma-rays, as well as lesions which are introduced into DNA by UV irradiation and OsO4); Mus musculus [Nes 1980a]
- DNA -> fragments of DNA (enzyme reveals glycosylase activity and apurinic/apyrimidinic lyase activity on duplex DNA containing 8-OH-G, DNA containing 8-OH-G/A is not cleaved, DNA containing 8-OH-G/T and 8-OH-G/G is slightly cleaved); Homo sapiens [Aburatani 1997]
- DNA -> fragments of DNA (exhibits DNA-glycosylase activity on different types of DNA substrates with pyrimidine damage, being able to release both urea and thymine glycol from double-stranded polydeoxyribonucleotides, also possesses an apurinic/apyrimidinic lyase activity on UV- or gamma-irradiated DNA substrates); Arabidopsis thaliana [Roldan-Arjona 2000]
- DNA -> fragments of DNA (hydrolyzes phosphodiester bond near heat-induced apruinic sites in double or single strand DNA); Bacillus subtilis [Grafstrom 1982a, Sako 1980]
- DNA -> fragments of DNA (incises DNA damaged with UV light, ionizing radiation, OsO4, KMnO4 and H2O2 at cytosine and thymine sites); Bos taurus [Helland 1986]
- DNA -> fragments of DNA (no activity with methylated or OsO4-treated DNA); Mus musculus [Nes 1980b]
- DNA -> fragments of DNA (phage-T4 and Micrococcus luteus enzyme nick the C(3')-O-P-bond 3' to the apurinic/apyrimidinic sites in DNA, the phage enzyme can also subsequently nick the C(5')-O-P bond 5' to the apurinic/apyrimidinic site); Micrococcus luteus, Tequatrovirus T4 [Bailly 1989a]
- DNA -> fragments of DNA (rate of AP lyase-mediated strand cleavage is much slower than the rate of DNA N-glycoxsylase-mediated base release); Homo sapiens [Marenstein 2003]
- DNA -> fragments of DNA (recognizes and cleaves DNA substrates containing dihydrouracil, 2,6-diamino-4-hydroxy-5N-methylformamidopyrimidine and abasic sites, but not DNA substrates containing uracil or 8-oxoguanine); Saccharomyces cerevisiae [You 1998]
- DNA -> fragments of DNA (recognizes urea, an oxidative ring fragmentation product of thymine); Escherichia coli [Purmal 1996]
- DNA -> fragments of DNA (removes 5-hydroxy-2'-deoxycytidine and 5-hydroxy-2'-deoxyuridine via a N-glycosylase/beta-elimination reaction); Escherichia coli [Hatahet 1994]
- DNA -> fragments of DNA (removes UV light and osmium tetroxide damaged bases via an N-glycosylase activity followed by a 3'-purinic/apyrimidinic endonuclease activity, product is a nucleoside-free site flanked by 3'- and 5'-terminal phosphate groups); Bos taurus [Doetsch 1986]
- DNA -> fragments of DNA (specific for DNA containing either apurinic or apyrimidinic sites); Homo sapiens, Chlamydomonas reinhardtii, Bos taurus [Shaper 1982, Frost 1984, Henner 1987]
- DNA -> fragments of DNA (specific for apurinic sites); Escherichia coli, Phaseolus coccineus, Desulfotomaculum nigrificans, Geobacillus stearothermophilus, Bacillus subtilis, Mus musculus, Streptococcus mutans, Streptococcus mutans UA159 [Hatahet 1994, Thibodeau 1977, Sako 1984, Bibor 1978, Inoue 1978, Sako 1980, Nes 1980b, Hahn 1999]
- DNA -> fragments of DNA (supercoiled DNA); Mus musculus [Tomkinson 1988]
- DNA -> fragments of DNA (synthetic oligodeoxynucleotides containing abasic sites); Escherichia coli [Takeshita 1982]
- DNA -> fragments of DNA (the beta-elimination reaction breaking the C3'-O-P bond 3' to an AP site can be followed by a delta-elimination reaction breaking the C5'-O-P bond 5' to the AP site, with the release of an unsaturated derivative of the base-free sugar and the generation of a gap flanked by 3'-phosphate and 5'-phosphate ends); Escherichia coli [Bailly 1989b]
- DNA -> fragments of DNA (thymine glycol DNA glycosylase, urea DNA glycosylase and AP lyase activity); Mus musculus [Sarker 1998]
- DNA -> fragments of DNA (when DNA containing thymine glycol is used as substrate the combined N-glycosylase/AP endonuclease activity is about 2fold higher than the AP endonuclease activity); Escherichia coli [Kow 1987]
- DNA containing 2,6-diamino-4-hydroxy-5-N-methylformamidopyrimidine/C -> ?; Escherichia coli, Saccharomyces cerevisiae [Ishchenko 2003]
- DNA containing 5,6-dihydrothymidine/A -> ?; Escherichia coli, Saccharomyces cerevisiae [Ishchenko 2003]
- DNA containing 5-hydroxy-2'-deoxyuridine/G -> ?; Escherichia coli, Saccharomyces cerevisiae [Ishchenko 2003]
- DNA containing 5-OH-C/A -> ?; Homo sapiens [Eide 2001]
- DNA containing 5-OH-C/G -> ?; Homo sapiens [Eide 2001]
- DNA containing an abasic site -> ? (45-mer oligomer); Homo sapiens [Mundle 2004]
- DNA containing apurinic site -> ?; Mus musculus, Homo sapiens [Nes 1980b, Beloglazova 1997]
- DNA containing apurinic sites -> ?; Homo sapiens, Escherichia coli [Shaper 1982, Kow 1987]
- DNA containing apurinic/apyrimidinic site -> ?; Homo sapiens [Xu 2003]
- DNA containing apurinic/apyrimidinic sites -> ?; Escherichia coli, Homo sapiens [Kropachev 2006, Mundle 2009]
- DNA containing apurinic/apyrimidinic sites -> fragments of DNA (endonuclease III plays an important cellular role by removing premutagenic pyrimidine damages produced by reactive oxygen species. EcoNth is a bifunctional enzyme that has DNA glycosylase and apurinic/apyrimidinic lyase activity); Escherichia coli [Watanabe 2005]
- DNA containing apurinic/apyrimidinic sites -> fragments of DNA (the enzyme forms a Schiff base-type intermediate with the substrate after the damaged base is removed); Escherichia coli [Doi 2006]
- DNA containing apurinic/apyrimidinic sites specificity; products: fragments of DNA; Escherichia coli [Katafuchi 2004]
- DNA containing dihydrouracil -> ?; Homo sapiens [Ikeda 1998]
- DNA containing dihydrouridine/G -> ?; Saccharomyces cerevisiae [Ishchenko 2003]
- DNA containing O-benzylhydroxylamine -> ?; Escherichia coli [Purmal 1996]
- DNA containing O-methylhydroxylamine -> ?; Escherichia coli [Purmal 1996]
- DNA containing tetrahydrofuranyl/G -> ?; Escherichia coli, Saccharomyces cerevisiae [Ishchenko 2003]
- DNA containing thymine glycol -> ?; Escherichia coli [Kow 1987, Purmal 1996]
- DNA containing urea -> ?; Escherichia coli [Kow 1987]
- DNA with 2,6-diamino-4-hydroxy-5-N-methylformamidopyrimidine/C -> ?; Escherichia coli [Ishchenko 2003]
- DNA with 2-deoxyribonolactone -> ?; Homo sapiens [Xu 2003]
- DNA with 5,6-dihydrothymidine/A -> ?; Escherichia coli [Ishchenko 2003]
- DNA with 5,6-dihydrothymine -> ?; Escherichia coli [Dizdaroglu 1993]
- DNA with 5,6-dihydrouracil -> ?; Escherichia coli [Dizdaroglu 1993]
- DNA with 5-hydroxy-2'-deoxyuridine/G -> ?; Escherichia coli [Ishchenko 2003]
- DNA with 5-hydroxy-5-methylhydantoin -> ?; Escherichia coli [Dizdaroglu 1993]
- DNA with 5-hydroxy-6-hydrothymine -> ?; Escherichia coli [Dizdaroglu 1993]
- DNA with 5-hydroxy-6-hydrouracil -> ?; Escherichia coli [Dizdaroglu 1993]
- DNA with alloxan -> ?; Escherichia coli [Dizdaroglu 1993]
- DNA with an abasic site -> ?; Pyrobaculum aerophilum, Pyrobaculum aerophilum DSM 7523 [Lingaraju 2009]
- DNA with an abasic site -> ? (the enzyme has little specificity for the base opposite 8-oxoguanine. The enzyme has both DNA glycosylase and DNA lyase (beta-elimination) activity, and the combined glycosylase/lyase activity occurs at a rate comparable with the glycosylase activity alone); Methanocaldococcus jannaschii, Methanocaldococcus jannaschii DSM 2661 [Gogos 1999]
- DNA with an abasic site -> ? (the substrate specificity for 8-oxoguanine/guanine sites is higher than that for 8-oxoguanine/cytosine sites. apurinic-lyase activity of this enzyme cleaved only 20% of these apurinic-sites at the same time point); Pyrobaculum aerophilum, Pyrobaculum aerophilum DSM 7523 [Sartori 2004]
- DNA with an abasic site -> DNA with 5'-phosphate terminus + DNA with 3'-alpha,beta-unsaturated aldehyde (bifunctional enzyme with both DNA glycosylase and apurinic/apyrimidinic lyase activities. The specificity of DNA glycosylase activity of is compared using 39-mer DNA duplexes containing an 8-oxoG residue opposite each of the four natural DNA bases (A, T, G and C). The enzyme efficiently cleaves oligomers containing 8-oxoG:C and 8-oxoG:G base pairs, less effective on oligomers containing 8-oxoG:T and 8-oxoG:A mispairs. The enzyme catalyzes a beta-elimination reaction at the apurinic site produced by excision of the 8-oxoguanine and thus generates a 5'-phosphate terminus and a 3'-alpha,beta-unsaturated aldehyde sugar terminus at the incision site. Bifunctional enzyme with both DNA glycosylase and apurinic/apyrimidinic lyase activities); Archaeoglobus fulgidus [Chung 2001]
- DNA with dihydrouridine/G -> ?; Saccharomyces cerevisiae [Ishchenko 2003]
- DNA with tetrahydrofuranyl/G -> ?; Saccharomyces cerevisiae [Ishchenko 2003]
- DNA with thymine glycol -> ?; Escherichia coli [Dizdaroglu 1993]
- DNA with uracil glycol -> ?; Escherichia coli [Dizdaroglu 1993]
- double-stranded DNA with abasic sites -> ?; Homo sapiens [Marenstein 2004]
- duplex oligonucleotide containing a 5,6-dihydro-2'-deoxyuridine*G pair -> ? (nucleotide incison repair activity); Homo sapiens [Gros 2004]
- duplex oligonucleotide containing a alpha-2'-deoxyadenosine*T pair -> ? (nucleotide incison repair activity); Homo sapiens [Gros 2004]
- duplex oligonucleotide containing a tetrahydrofuran*G pair -> ? (nucleotide incison repair activity); Homo sapiens [Gros 2004]
- GTACGTAXCCACAGACAGTGATGA -> ? (X: AP site); Homo sapiens [Beloglazova 1997]
- linear 31-mer duplex oligonucleotide (3'-32P-labeled top strand contains an abasic site at position 17) -> 3'-32P-labeled 14-mer oligonucleotide (cleavage 3' to the apurinic/apyrimidinic site); Human alphaherpesvirus 1 [Bogani 2008]
- N1 duplex DNA substrate + H2O -> ? (5'-FAM peptide-labelled AP DNA duplex substrate); Mycobacterium tuberculosis, Mycobacterium tuberculosis H37Rv, Mycobacterium tuberculosis ATCC 25618 [Khanam 2015]
- oligodeoxynucleotide with abasic site 2,3-dihydroxy-5-oxopentyl phosphate -> ?; Homo sapiens [Beloglazova 2004]
- oligomer with G/U pair -> ?; Homo sapiens [Lebedeva 2002]
- Reactive Blue 2 -> ?; Homo sapiens [Simeonov 2009]
- single-stranded DNA with abasic sites -> ? (catalytic efficiency is 20fold less than the activity against double-stranded DNA with abasic sites); Homo sapiens [Marenstein 2004]
- THF-containing oligonucleotide -> ? (AP endonuclease activity); Homo sapiens, Leishmania major [Castillo-Acosta 2009]
- thymidine-labeled DNA -> ?; Micrococcus luteus [Grafstrom 1982c]

Metals and ions:
- Mn2+ has no effect; Bacillus subtilis [Sako 1980]
- cleavage of abasic DNA by UL30 occurs in the presence of EDTA and is independent of Mg2+, UL30 is 10fold less active; Human alphaherpesvirus 1 [Bogani 2008]
- effects of monovalent (K+) and divalent (Mg2+, Mn2+, Ca2+, Zn2+, Cu2+, and Ni2+) metal ions on DNA binding and catalytic stages, circular dichroism spectra and calculation of the contact area between APE1 and DNA, overview. The first step of substrate binding (corresponding to formation of a primary enzyme-substrate complex) does not depend on the concentration (0.05-5.0 mM) or the nature of divalent metal ions. In contrast, the initial DNA binding efficiency significantly decreases at a high concentration (5-250 mM) of monovalent K+ ions, indicating the involvement of electrostatic interactions in this stage. The enzymatic activity of APE1 is increased in the ascending order Zn2+, Ni2+, Mn2+, and Mg2+; Homo sapiens [Miroshnikova 2016]
- equal or higher activity for Zn2+ or Mn2+- containing Endo IV suggests that one site may favor Mn2+ over Zn2+; Escherichia coli [Garcin 2008]
- in the presence of 1 or 5 mM Mg2+ or Mn2+, the purified recombinant His-tagged HpXth protein exerts an efficient AP site cleavage activity by generating fast-migrating 10mer cleavage fragments. But higher concentrations of Mg2+ or Mn2+ (10-20 mM) result in a strong decrease in the HpXth-catalyzed AP site cleavage; Helicobacter pylori [Turgimbayeva 2018]
- presence of divalent cations does not stimulate the activity; Mus musculus [Nes 1980a]
- the highly conserved catalytic site in AP endonucleases consists of residues involved in the binding of metal ions. MtbXthA exhibits moderate 3'-5' exonuclease activity at low ionic environment; Mycobacterium tuberculosis [Khanam 2015]
- the nucleotide incision repair of the enzyme in presence of Mg2+ is unaltered, Mg2+ does not affect yeast Ape1 activity; Saccharomyces cerevisiae [Dyakonova 2018]
- there is only one bivalent metal ion in the APE1 active site present in the crystal formed at pH 4.6. In the structure produced at pH 7.5, i.e. under conditions optimal for endonuclease activity, two metal ions are located in the active site of the enzyme. MgCl2 concentration in the range 0.5-2.0 mM and low (50 mM or below) concentration of KCl are optimal for cleavage of single-stranded DNA with an AP site, while the endonuclease activity towards the double-stranded AP-DNA is the highest at 10 mM MgCl2 and 50 mM KCl or 2 mM MgCl2 and 200 mM KCl. Co2+ and Ni2+ do not affect APE1 activity; Homo sapiens [Dyrkheeva 2016]
- Ca2+ (optimal concentration at 5-30 mM, only 50% activity at 40 mM); Streptococcus mutans [Hahn 1999]
- Ca2+ (presence of 1 or 5 mM Ca2+ causes much less efficient stimulation of HpXth's AP site cleavage activity as compared to Mg2+ or Mn2+); Helicobacter pylori [Turgimbayeva 2018]
- Ca2+ (stimulates); Bacillus subtilis [Inoue 1978]
- Co2+ (0.1-1.0 mM, strong stimulation of all DNA repair activities); Triticum aestivum [Joldybayeva 2014]
- Co2+ (CoCl2 (500 microM) is essential for AP endonuclease assay. Effects of Co on APE/Ref-1 are concentration dependent); Homo sapiens [Yang 2008]
- Co2+ (stimulation); Mus musculus [Tomkinson 1988]
- Cu2+ (activates at 0.01 mM, inhibits at 0.1 mM); Helicobacter pylori [Turgimbayeva 2018]
- Fe (pro-inflammatory activity of iron in the lung injury, at least in part, because of its induction of APE/Ref-1); Homo sapiens [Yang 2008]
- Fe2+ (0.1-1.0 mM, strong stimulation of all DNA repair activities); Triticum aestivum [Joldybayeva 2014]
- Fe2+ (EndoIV contains two Fe2+ ions and one Zn2+ ion, crystallography data. Fe2+(1) is coordinated by Glu145, Asp179, His214, Glu259, and Fe2+(2) is coordinated by His69, His110 and Glu145); Geobacillus kaustophilus [Asano 2011]
- Fe2+ (Fe2+ is able to support the incision activity of the enzyme at excess protein to DNA ratios of at least 6:1, Mg2+ and Fe2+ compete for the same metal-binding site); Homo sapiens [Mguyen 2000]
- Fe2+ (activates at 0.01 mM, inhibits at 0.1 mM); Helicobacter pylori [Turgimbayeva 2018]
- Fe3+; Pyrococcus abyssi [Hecker 2007]
- Iron (Scr2 but not Scr1 is an iron-sulfur protein); Saccharomyces cerevisiae [You 1998]
- Iron ([4Fe-4S] cluster is not directly involved in catalytic mechanism and therefore has most likely a structural role); Escherichia coli [Fu 1992]
- Iron ([4Fe-4S]-cluster); Homo sapiens [Hilbert 1997, Ikeda 1998]
- Iron (iron-sulfur protein); Escherichia coli, Homo sapiens [Kuo 1992, Hilbert 1997, Ikeda 1998]
- Iron (native enzyme contains a single [4Fe-4S] cluster in the 2+ oxidation state with a net spin of zero); Escherichia coli [Cunningham 1989]
- K+ (25 mM included in assay medium. DNA structures with a nick and DNArec used for photoaffinity modification are substrates for APE1 3'-5'-exonuclease activity, that is more efficient at decreased salt concentrations.); Mus musculus [Dyrkheeva 2008]
- K+ (K+ significantly stimulates recombinant APE1 activity at 20 mM by approximately 1.3fold (compared with the absence of K+)); Homo sapiens, Rattus norvegicus [Kim 2010]
- K+ (both MgCl2 and KCl strongly influence the efficiency of Ape1 as an ssDNA or dsDNA AP endonuclease); Homo sapiens [Berquist 2008]
- KCl (enzyme form A: optimal activity in 20 mM NaCl or KCl, enzyme form B: more active without salt); Mus musculus [Tomkinson 1988]
- KCl (maximal AP endonuclease activity at 25-200 mM, nucleotide incision repair activity decreases dramatically above 50 mM); Homo sapiens [Gros 2004]
- KCl (optimal concentration: 0.05-0.1 M, activity against apurinic and apyrimidinic sites, 50% inhibition at 0.02 and 0.12 M); Escherichia coli [Katcher 1983]
- KCl (optimal concentration: 0.10 M, activity against OsO4-sites, 50% inhibition at 0.05 and 0.15 M); Escherichia coli [Katcher 1983]
- KCl (optimal concentration: 100 mM); Mus musculus [Nes 1980a]
- KCl (optimal concentration: 125 mM); Geobacillus stearothermophilus [Bibor 1978]
- KCl (optimal concentration: 25-50 mM); Bos taurus [Henner 1987]
- KCl (optimal concentration: 50 mM,90% inhibition at 200 mM); Mus musculus [Nes 1980b]
- KCl (optimum concentration 20 mM); Triticum aestivum [Joldybayeva 2014]
- KCl (optimum concentration 50-100 mM); Homo sapiens, Mus musculus [Adhikari 2012]
- KCl (slight stimulation at 10 to 30 mM, inhibition above 100 mM); Rattus norvegicus [Thibodeau 1980a]
- KCl (stimulates); Geobacillus stearothermophilus, Escherichia coli, Mus musculus, Bos taurus [Bibor 1978, Katcher 1983, Nes 1980b, Henner 1987]
- Mg2+; Homo sapiens, Bos taurus, Pyrococcus abyssi, Archaeoglobus fulgidus [Mguyen 2000, Chattopadhyay 2006, Wong 2007, Hecker 2007, Schmiedel 2009]
- Mg2+ (2 mM included in assay medium); Mus musculus [Dyrkheeva 2008]
- Mg2+ (5 mM included in assay medium, required divalent cation); Homo sapiens [Mundle 2009]
- Mg2+ (APE1 binds to AP sites in the absence of Mg2+, a condition in which APE1 does not have endonuclease activity); Homo sapiens [Peddi 2006]
- Mg2+ (APE1 reaches a maximum of 3'-phosphoglycolate excision activity at Mg2+ concentrations around 2.5 mM, APE1 mutant D70A reaches maximum activity at higher metal concentrations. In case of a THF-containing oligonucleotide as substrate, APE1 exhibits the highest AP endonuclease activity at 5 mM of metal while the specific activity of APE1 mutant D70A did not reach a maximum until 40 mM of Mg2+ is added to the reaction.); Homo sapiens [Castillo-Acosta 2009]
- Mg2+ (APN is active in presence and in absence of Mg2+); Toxoplasma gondii [Onyango 2011]
- Mg2+ (In presence of Mg2+, ATP has complex effects on Ape1 cleavage activity. Endo- and exonuclease activity of Ape1 is found to be influenced by the MgCl2 concentration, with optimal exonuclease activity at low MgCl2 concentration (0.1-2 mM) and optimal endonuclease activity at high MgCl2 concentration (10-15 mM).); Homo sapiens [Berquist 2008]

References:
[Nakabeppu 1981] Nakabeppu, Y.; Sekiguchi, M. Physical association of pyrimidine dimer DNA glycosylase and apurinic/apyrimidinic DNA endonuclease essential for repair of ultraviolet-damaged DNA (1981), Proc. Natl. Acad. Sci. USA, 78, 2742-2746.
[Bailly 1989a] Bailly, V.; Sente, B.; Verly, W.G. Bacteriophage-T4 and Micrococcus luteus UV endonucleases are not endonucleases but beta-elimination and sometimes betadelta-elimination catalysts (1989), Biochem. J., 259, 751-759.
[Grafstrom 1982a] Grafstrom, R.H.; Park, L.; Grossman, L. Enzymatic repair of pyrimidine dimer-containing DNA. A 5' dimer DNA glycosylase: 3'-apyrimidinic endonuclease mechanism from Micrococcus luteus (1982), J. Biol. Chem., 257, 13465-13474.
[Hatahet 1994] Hatahet, Z.; Kow, Y.W.; Purmal, A.A.; Cunningham, R.P.; Wallace, S.S. New substrates for old enzymes. 5-Hydroxy-2'-deoxycytidine and 5-hydroxy-2'-deoxyuridine are substrates for Escherichia coli endonuclease III and formamidopyrimidine DNA N-glycosylase, while 5-hydroxy-2'-deoxyuridine is a substrate for uracil DNA N-glycosylase (1994), J. Biol. Chem., 269, 18814-18820.
[Thibodeau 1980a] Thibodeau, L.; Bricteux, S.; Verly, W.G. Purification and properties of the major apurinic/apyrimidinic endodeoxyribonuclease of rat-liver chromatin (1980), Eur. J. Biochem., 110, 379-385.
[Thibodeau 1977] Thibodeau, L.; Verly, W.G. Purification and properties of a plant endonuclease specific for apurinic sites (1977), J. Biol. Chem., 252, 3304-3309.
[Tomkinson 1988] Tomkinson, A.E.; Bonk, R.T.; Linn, S. Mitochondrial endonuclease activities specific for apurinic/apyrimidinic sites in DNA from mouse cells (1988), J. Biol. Chem., 263, 12532-12537.
[Takeshita 1982] Takeshita, M.; Chang, C.N.; Johnson, F.; Will, S.; Grollman, A.P. Oligodeoxynucleotides containing synthetic abasic sites. Model substrates for DNA polymerases and apurinic/apyrimidinic endonucleases (1982), J. Biol. Chem., 262, 10171-10179.
[Sako 1984] Sako, Y.; Uchida, A.; Kadota, H. Isolation and characterization of an apurinic endodeoxyribonuclease from the anaerobic thermophile Desulfotomaculum nigrificans (1984), J. Gen. Microbiol., 130, 1525-1534.
[Bailly 1989b] Bailly, V.; Verly, W.G. AP endonuleases an AP lyases (1989), Nucleic Acids Res., 17, 3617-3618.
[Nes 1980a] Nes, I.F. Purification and properties of a mouse-cell DNA-repair endonuclease which recognizes lesions in DNA induced byy ultraviolet light, depurination, gamma-rays and OsO4 treatment (1980), Eur. J. Biochem., 112, 161-168.
[Bibor 1978] Bibor, V.; Verly, W.G. Purification and properties of endonuclease specific for apurinic sites of Bacillus stearothermophilus (1978), J. Biol. Chem., 253, 850-855.
[Inoue 1978] Inoue, T.; Kada, T. Purification and properties of a Bacillus subtilis endonuclease specific for apurinic sites in DNA (1978), J. Biol. Chem., 253, 8559-8563.
[Shaper 1982] Shaper, N.L.; Grafstrom, R.H.; Grossman, L. Human placental apurinic/apyrimidinic endonuclease. Its isolation and characterization (1982), J. Biol. Chem., 257, 13455-13458.
[Katcher 1983] Katcher, H.L.; Wallace, S.S. Characterization of Escherichia coli x-ray endonuclease, endonulease II (1983), Biochemistry, 22, 4071-4081.
[Sako 1980] Sako, Y.; Uchida, A.; Kadota, H. Isolation Isolation and characterization of a magnesium-deoendebt apurinic sites specific endodeoxyribonuclease from BAcillus subtilis (1980), Agric. Biol. Chem., 44, 567-574.
[Frost 1984] Frost, B.F.; Small, G.D. Partial purification and characterization of the major endonuclease from Chlamydomonas reinhardtii (1984), Biochim. Biophys. Acta, 782, 170-176.
[Nes 1980b] Nes, I.F. Purification and characterization of an endonuclease specific for sites in DNA from a permanently established mouse palsmocytoma cell line (1980), Nucleic Acids Res., 8, 1575-1589.
[Henner 1987] Henner, W.D.; Kiker, N.P.; Jorgensen, T.J.; Munck, J.N. Purification and amino-terminal amino acid sequence of an apurinic/apyrimidinic endonuclease from calf thymus (1987), Nucleic Acids Res., 15, 5529-5544.
[Doetsch 1986] Doetsch, P.W.; Helland, D.E.; Haseltine, W.A. Mechanism of action of a mammalian DNA repair endonuclease (1986), Biochemistry, 25, 2212-2220.
[Kow 1987] Kow, Y.W.; Wallace, S.S. Mechanismm of action of Escherichia coli endonuclease III (1987), Biochemistry, 26, 8200-8206.
[Cunningham 1989] Cunningham, R.P.; Asahara, H.; Bank, J.F.; Scholes, C.P.; Salerno, J.C.; Surerus, K.; Münck, E.; McCracken, J.; Peisach, J.; Emptage, M.H. Endonuclease is an iron-sulfur protein (1989), Biochemistry, 28, 4450-4455.
[Dizdaroglu 1993] Dizdaroglu, M.; Laval, J.; Boiteux, S. Substrate specificity of the Escherichia coli endonuclease III: Excision of thymine- and cytosine-derived lesions in DNA produced by radiation-generated free radicals (1993), Biochemistry, 32, 12105-12111.
[Fu 1992] Fu, W.; O'Handley, S.; Cunningham, R.P.; Johnson, M.K. The role of the iron-sulfur cluster in Escherichia cloli endonuclease III. A resonance Raman strudy (1992), J. Biol. Chem., 267, 16135-16137.
[Kuo 1992] Kuo, C.F.; McRee, D.E.; Cunningham, R.P.; Tainer, J.A. Crystallization and crystallographic characterization of the iron-sulfur-containing DNA-repair enzyme endonuclease III form Escherichia coli (1992), J. Mol. Biol., 227, 347-351.
[Helland 1986] Helland, D.E.; Doetsch, P.W.; Haseltine, W.A. Substrate specificity of a mammalian DNA repair endonuclease that recognizes oxidative base damage (1986), Mol. Cell. Biol., 6, 1983-1990.
[Aburatani 1997] Aburatani, H.; Hippo, Y.; Ishida, T.; Takashima, R.; Matsuba, C.; Kodama, T.; Takao, M.; Yasui, A.; Yamamoto, K.; Asano, M. Cloning and characterization of mammalian 8-hydroxyguanine-specific DNA glycosylase/apurinic, apyrimidinic lyase, a functional mutM homologue (1997), Cancer Res., 57, 2151-2156.
[Beloglazova 1997] Beloglazova, N.G.; Petruseva, I.O.; Bulychev, N.V.; Maksakova, G.A.; Johnson, F.; Nevinskii, G.A. Isolation and substrate specificity of apurinic/apyrimidinic endonuclease from human placenta (1997), Mol. Biol., 31, 946-951.
[Chaudhry 1995] Chaudhry, M.A.; Weinfeld, M. The action of Escherichia coli endonuclease III on multiply damaged sites in DNA (1995), J. Mol. Biol., 249, 914-922.
[Eide 2001] Eide, L.; Luna, L.; Gustad, E.C.; Henderson, P.T.; Essigmann, J.M.; Demple, B.; Seeberg, E. Human endonuclease III acts preferentially on DNA damage opposite guanine residues in DNA (2001), Biochemistry, 40, 6653-6659.
[Hahn 1999] Hahn, K.; Faustoferri, R.C.; Quivey, R.G., Jr. Induction of an AP endonuclease activity in Streptococcus mutans during growth at low pH (1999), Mol. Microbiol., 31, 1489-1498.
[Hilbert 1997] Hilbert, T.P.; Chaung, W.; Boorstein, R.J.; Cunningham, R.P.; Teebor, G.W. Cloning and expression of the cDNA encoding the human homolog of the DNA repair enzyme, Escherichia coli endonuclease III (1997), J. Biol. Chem., 272, 6733-6740.
[Ikeda 1998] Ikeda, S.; Biswas, T.; Roy, R.; Izumi, T.; Boldogh, I.; Kurosky, A.; Sarker, A.H.; Seki, S.; Mitra, S. Purification and characterization of human NTH1, a homolog of Escherichia coli endonuclease III. Direct identification of Lys-212 as the active nucleophilic residue (1998), J. Biol. Chem., 273, 21585-21593.
[Ishchenko 2003] Ishchenko, A.A.; Sanz, G.; Privezentzev, C.V.; Maksimenko, A.V.; Saparbaev, M. Characterisation of new substrate specificities of Escherichia coli and Saccharomyces cerevisiae AP endonucleases (2003), Nucleic Acids Res., 31, 6344-6353.
[Lebedeva 2002] Lebedeva, N.A.; Khodyreva, S.N.; Favre, A.; Lavrik, O.I. AP endonuclease 1 has no biologically significant 3'->5'-exonuclease activity (2002), Biochem. Biophys. Res. Commun., 300, 182-187.
[Marenstein 2003] Marenstein, D.R.; Chan, M.K.; Altamirano, A.; Basu, A.K.; Boorstein, R.J.; Cunningham, R.P.; Teebor, G.W. Substrate specificity of human endonuclease III (hNTH1). Effect of human APE1 on hNTH1 activity (2003), J. Biol. Chem., 278, 9005-9012.
[Mguyen 2000] Mguyen, L.H.; Barsky, D.; Erzberger, J.P.; Wilson, D.M., 3rd Mapping the protein-DNA interface and the metal-binding site of the major human apurinic/apyrimidinic endonuclease (2000), J. Mol. Biol., 298, 447-459.
[Purmal 1996] Purmal, A.A.; Rabow, L.E.; Lampman, G.W.; Cunningham, R.P.; Kow, Y.W. A common mechanism of action for the N-glycosylase activity of DNA N-glycosylase/AP lyases from E. coli and T4 (1996), Mutat. Res., 364, 193-207.
[Roldan-Arjona 2000] Roldan-Arjona, T.; Garcia-Ortiz, M.V.; Ruiz-Rubio, M.; Ariza, R.R. cDNA cloning, expression and functional characterization of an Arabidopsis thaliana homologue of the Escherichia coli DNA repair enzyme endonuclease III (2000), Plant Mol. Biol., 44, 43-52.
[Sarker 1998] Sarker, A.H.; Ikeda, S.; Nakano, H.; Terato, H.; Ide, H.; Imai, K.; Akiyama, K.; Tsutsui, K.; Bo, Z.; Kubo, K.; Yamamoto, K.; Yasui, A.; Yoshida, M.C.; Seki, S. Cloning and characterization of a mouse homologue (mNthl1) of Escherichia coli endonuclease III (1998), J. Mol. Biol., 282, 761-774.
[Xu 2003] Xu, Y.j.; DeMott, M.S.; Hwang, J.T.; Greenberg, M.M.; Demple, B. Action of human apurinic endonuclease (Ape1) on C1'-oxidized deoxyribose damage in DNA (2003), DNA Repair, 2, 175-185.
[You 1998] You, H.J.; Swanson, R.L.; Doetsch, P.W. Saccharomyces cerevisiae possesses two functional homologues of Escherichia coli endonuclease III (1998), Biochemistry, 37, 6033-6040.
[Grafstrom 1982c] Grafstrom, R.H.; Park, L.; Grossman, L. Enzymatic repair of pyrimidine dimer-containing DNA. A 5' dimmer DNA glycosylase: 3'apyrimidinic endonuclease mechanism from Micrococcus luteus (1982), J. Biol. Chem., 257, 13456-13474.
[Mundle 2004] Mundle, S.T.; Fattal, M.H.; Melo, L.F.; Coriolan, J.D.; O'Regan, N.E.; Strauss, P.R. Novel role of tyrosine in catalysis by human AP endonuclease 1 (2004), DNA Repair, 3, 1447-1455.
[Marenstein 2004] Marenstein, D.R.; Wilson, D.M., 3rd; Teebor, G.W. Human AP endonuclease (APE1) demonstrates endonucleolytic activity against AP sites in single-stranded DNA (2004), DNA Repair, 3, 527-533.
[Katafuchi 2004] Katafuchi, A.; Nakano, T.; Masaoka, A.; Terato, H.; Iwai, S.; Hanaoka, F.; Ide, H. Differential specificity of human and Escherichia coli endonuclease III and VIII homologues for oxidative base lesions (2004), J. Biol. Chem., 279, 14464-14471.
[Watanabe 2005] Watanabe, T.; Blaisdell, J.O.; Wallace, S.S.; Bond, J.P. Engineering functional changes in Escherichia coli endonuclease III based on phylogenetic and structural analyses (2005), J. Biol. Chem., 280, 34378-34384.
[Beloglazova 2004] Beloglazova, N.G.; Kirpota, O.O.; Starostin, K.V.; Ishchenko, A.A.; Yamkovoy, V.I.; Zharkov, D.O.; Douglas, K.T.; Nevinsky, G.A. Thermodynamic, kinetic and structural basis for recognition and repair of abasic sites in DNA by apurinic/apyrimidinic endonuclease from human placenta (2004), Nucleic Acids Res., 32, 5134-5146.
[Gros 2004] Gros, L.; Ishchenko, A.A.; Ide, H.; Elder, R.H.; Saparbaev, M.K. The major human AP endonuclease (Ape1) is involved in the nucleotide incision repair pathway (2004), Nucleic Acids Res., 32, 73-81.
[Doi 2006] Doi, Y.; Katafuchi, A.; Fujiwara, Y.; Hitomi, K.; Tainer, J.A.; Ide, H.; Iwai, S. Synthesis and characterization of oligonucleotides containing 2'-fluorinated thymidine glycol as inhibitors of the endonuclease III reaction (2006), Nucleic Acids Res., 34, 1540-1551.
[Kropachev 2006] Kropachev, K.Y.; Zharkov, D.O.; Grollman, A.P. Catalytic mechanism of Escherichia coli endonuclease VIII: roles of the intercalation loop and the zinc finger (2006), Biochemistry, 45, 12039-12049.
[Chattopadhyay 2006] Chattopadhyay, R.; Wiederhold, L.; Szczesny, B.; Boldogh, I.; Hazra, T.K.; Izumi, T.; Mitra, S. Identification and characterization of mitochondrial abasic (AP)-endonuclease in mammalian cells (2006), Nucleic Acids Res., 34, 2067-2076.
[Wong 2007] Wong, H.K.; Muftuoglu, M.; Beck, G.; Imam, S.Z.; Bohr, V.A.; Wilson, D.M. Cockayne syndrome B protein stimulates apurinic endonuclease 1 activity and protects against agents that introduce base excision repair intermediates (2007), Nucleic Acids Res., 35, 4103-4113.
[Hecker 2007] Hecker, A.; Leulliot, N.; Gadelle, D.; Graille, M.; Justome, A.; Dorlet, P.; Brochier, C.; Quevillon-Cheruel, S.; Le Cam, E.; van Tilbeurgh, H.; Forterre, P. An archaeal orthologue of the universal protein Kae1 is an iron metalloprotein which exhibits atypical DNA-binding properties and apurinic-endonuclease activity in vitro (2007), Nucleic Acids Res., 35, 6042-6051.
[Peddi 2006] Peddi, S.R.; Chattopadhyay, R.; Naidu, C.V.; Izumi, T. The human apurinic/apyrimidinic endonuclease-1 suppresses activation of poly(adp-ribose) polymerase-1 induced by DNA single strand breaks (2006), Toxicology, 224, 44-55.
[Yang 2008] Yang, S.; Meyskens, F.L. Apurinic/apyrimidinic endonuclease /redox effector factor-1 (APE/Ref-1) a unique target for the prevention and treatment of human melanoma (2008), Antioxid. Redox Signal., 11, 639-650.
[Mundle 2009] Mundle, S.T.; Delaney, J.C.; Essigmann, J.M.; Strauss, P.R. Enzymatic mechanism of human apurinic/apyrimidinic endonuclease against a THF AP site model substrate (2009), Biochemistry, 48, 19-26.
[Dyrkheeva 2008] Dyrkheeva, N.S.; Khodyreva, S.N.; Lavrik, O.I. Interaction of APE1 and other repair proteins with DNA duplexes imitating intermediates of DNA repair and replication (2008), Biochemistry (Moscow), 73, 261-272.
[Schmiedel 2009] Schmiedel, R.; Kuettner, E.B.; Keim, A.; Straeter, N.; Greiner-Stoeffele, T. Structure and function of the abasic site specificity pocket of an AP endonuclease from Archaeoglobus fulgidus (2009), DNA Repair, 8, 219-231.
[Berquist 2008] Berquist, B.R.; McNeill, D.R.; Wilson, D.M. Characterization of abasic endonuclease activity of human Ape1 on alternative substrates, as well as effects of ATP and sequence context on AP site incision (2008), J. Mol. Biol., 379, 17-27.
[Garcin 2008] Garcin, E.D.; Hosfield, D.J.; Desai, S.A.; Haas, B.J.; Bjoeras, M.; Cunningham, R.P.; Tainer, J.A. DNA apurinic-apyrimidinic site binding and excision by endonuclease IV (2008), Nat. Struct. Mol. Biol., 15, 515-522.
[Castillo-Acosta 2009] Castillo-Acosta, V.M.; Ruiz-Perez, L.M.; Yang, W.; Gonzalez-Pacanowska, D.; Vidal, A.E. Identification of a residue critical for the excision of 3-blocking ends in apurinic/apyrimidinic endonucleases of the Xth family (2009), Nucleic Acids Res., 37, 1829-1842.
[Bogani 2008] Bogani, F.; Boehmer, P.E. The replicative DNA polymerase of herpes simplex virus 1 exhibits apurinic/apyrimidinic and 5-deoxyribose phosphate lyase activities (2008), Proc. Natl. Acad. Sci. USA, 105, 11709-11714.
[Kim 2010] Kim, S.E.; Gorrell, A.; Rader, S.D.; Lee, C.H. Endoribonuclease activity of human apurinic/apyrimidinic endonuclease 1 revealed by a real-time fluorometric assay (2010), Anal. Biochem., 398, 69-75.
[Simeonov 2009] Simeonov, A.; Kulkarni, A.; Dorjsuren, D.; Jadhav, A.; Shen, M.; McNeill, D.R.; Austin, C.P.; Wilson, D.M. Identification and characterization of inhibitors of human apurinic/apyrimidinic endonuclease APE1 (2009), PLoS ONE, 4, e5740.
[Asano 2011] Asano, R.; Ishikawa, H.; Nakane, S.; Nakagawa, N.; Kuramitsu, S.; Masui, R. An additional C-terminal loop in endonuclease IV, an apurinic/apyrimidinic endonuclease, controls binding affinity to DNA (2011), Acta Crystallogr. Sect. D, 67, 149-155.
[Onyango 2011] Onyango, D.O.; Naguleswaran, A.; Delaplane, S.; Reed, A.; Kelley, M.R.; Georgiadis, M.M.; Sullivan, W.J. Base excision repair apurinic/apyrimidinic endonucleases in apicomplexan parasite Toxoplasma gondii (2011), DNA Repair, 10, 466-475.
[Lingaraju 2009] Lingaraju, G.M.; Prota, A.E.; Winkler, F.K. Mutational studies of Pa-AGOG DNA glycosylase from the hyperthermophilic crenarchaeon Pyrobaculum aerophilum (2009), DNA Repair, 8, 857-864.
[Gogos 1999] Gogos, A.; Clarke, N.D. Characterization of an 8-oxoguanine DNA glycosylase from Methanococcus jannaschii (1999), J. Biol. Chem., 274, 30447-30450.
[Chung 2001] Chung, J.H.; Suh, M.J.; Park, Y.I.; Tainer, J.A.; Han, Y.S. Repair activities of 8-oxoguanine DNA glycosylase from Archaeoglobus fulgidus, a hyperthermophilic archaeon (2001), Mutat. Res., 486, 99-111.
[Sartori 2004] Sartori, A.A.; Lingaraju, G.M.; Hunziker, P.; Winkler, F.K.; Jiricny, J. Pa-AGOG, the founding member of a new family of archaeal 8-oxoguanine DNA-glycosylases (2004), Nucleic Acids Res., 32, 6531-6539.
[Adhikari 2012] Adhikari, S.; Manthena, P.V.; Kota, K.K.; Karmahapatra, S.K.; Roy, G.; Saxena, R.; Uren, A.; Roy, R. A comparative study of recombinant mouse and human apurinic/apyrimidinic endonuclease (2012), Mol. Cell. Biochem., 362, 195-201.
[Joldybayeva 2014] Joldybayeva, B.; Prorok, P.; Grin, I.R.; Zharkov, D.O.; Ishenko, A.A.; Tudek, B.; Bissenbaev, A.K.; Saparbaev, M. Cloning and characterization of a wheat homologue of apurinic/apyrimidinic endonuclease Ape1L (2014), PLoS ONE, 9, e92963.
[Dyrkheeva 2016] Dyrkheeva, N.S.; Lebedeva, N.A.; Lavrik, O.I. AP endonuclease 1 as a key enzyme in repair of apurinic/apyrimidinic sites (2016), Biochemistry (Moscow), 81, 951-967 .
[Dyakonova 2018] Dyakonova, E.S.; Koval, V.V.; Lomzov, A.A.; Ishchenko, A.A.; Fedorova, O.S. Apurinic/apyrimidinic endonuclease Apn1 from Saccharomyces cerevisiae is recruited to the nucleotide incision repair pathway Kinetic and structural features (2018), Biochimie, 152, 53-62 .
[Miroshnikova 2016] Miroshnikova, A.D.; Kuznetsova, A.A.; Vorobjev, Y.N.; Kuznetsov, N.A.; Fedorova, O.S. Effects of mono- and divalent metal ions on DNA binding and catalysis of human apurinic/apyrimidinic endonuclease 1 (2016), Mol. Biosyst., 12, 1527-1539 .
[Turgimbayeva 2018] Turgimbayeva, A.; Abeldenov, S.; Zharkov, D.O.; Ishchenko, A.A.; Ramankulov, Y.; Saparbaev, M.; Khassenov, B. Characterization of biochemical properties of an apurinic/apyrimidinic endonuclease from Helicobacter pylori (2018), PLoS ONE, 13, e0202232 .
[Khanam 2015] Khanam, T.; Shukla, A.; Rai, N.; Ramachandran, R. Critical determinants for substrate recognition and catalysis in the M. tuberculosis class II AP-endonuclease/3'-5' exonuclease III (2015), Biochim. Biophys. Acta, 1854, 505-516 .